Relations of Homo sapiens RORC in PhosphoSitePlus, through Pathway Commons

RORC has its phosphorylation controlled by MAPK1 [PMID 23749302, 27251275, 35294872].